Pathway figure: Pharmacologic targeting of the IRE1 UPR signaling pathway
Paper: Small molecule strategies to harness the unfolded protein response: where do we go from here?. Julia M. D. Grandjean, et al. J Biol Chem. 2020 Nov 13;295(46):15692-15711. PMC7667976, F2

Caption: Pharmacologic targeting of the IRE1 UPR signaling pathway. A, simplified mechanism of ER stress–dependent activation and downstream signaling of the IRE1 UPR signaling pathway. B, domain architecture of IRE1, including the luminal domain, transmembrane domain (TM), and the cytosolic kinase and RNase domains. Enzymatic activities of key domains are as shown in A, where the cytosolic kinase domain of IRE1 participates in trans-autophosphorylation, and, upon activation, the RNase domain functions through both XBP1 mRNA splicing and RIDD. C, image showing the binding of ADP to the nucleotide-binding pocket of human IRE1 (). D, structures of the IRE1 RNase active site inhibitors 4µ8c and STF-083010. E, structures of the Type II IRE1 kinase inhibitors Compound 3 and KIRA6 that inhibit both IRE1 kinase activity and RNase activity. F, structures of Type I IRE1 kinase inhibitors that inhibit IRE1 kinase activity while allosterically activating the IRE1 RNase. G, structures of the new IRE1/XBP1s-activating compounds IXA1, IXA4, and IXA6 identified through an HTS that prioritized transcriptional profiling.
